MNXR184745: reaction in the MetaNetX namespace

Reaction: L-1-PHOSPHATIDYL-GLYCEROL (MNXM730280) + Type-I-LTA (MNXM744265) = 1-Phosphatidyl-2-O-D-Ala-Glycerol (MNXM744209) + GlcNAc-Gro-P-n-Gro-P-Glc2-DAG (MNXM744224)
Mass and charge balanced.

The same reaction in each source database:
- ModelSEED rxn42675: 1-Phosphatidyl-2-O-D-Ala-Glycerol + GlcNAc-Gro-P-n-Gro-P-Glc2-DAG = L-1-PHOSPHATIDYL-GLYCEROL + Type-I-LTA
